MNXR174680: Mg2+-ATPase

Reaction: H(+) (MNXM1) [side 1] + ADP (MNXM40333) [side 1] + 1-Acyl-sn-glycerol 3-phosphate (MNXM728511) [side 2] + phosphate (MNXM9) [side 1] = ATP (MNXM3) [side 1] + 1-Acyl-sn-glycerol 3-phosphate (MNXM728511) [side 1] + H2O (WATER) [side 1]
Mass and charge balanced. Transport between compartments.
EC numbers: 3.6.3.1 (Transferred entry: 7.6.2.1)

The same reaction in each source database:
- ModelSEED rxn18354 (Mg2+-ATPase; 3.6.3.1-RXN.ce.metaexp.L-1-LYSOPHOSPHATIDATE_L-1-LYSOPHOSPHATIDATE; ATP phosphohydrolase (phospholipid-flipping); aminophospholipid-transporting ATPase; flippase; phospholipid-translocating ATPase): H2O [inside] + ATP [inside] + 1-Acyl-sn-glycerol 3-phosphate [inside] = ADP [inside] + Phosphate [inside] + H+ [inside] + 1-Acyl-sn-glycerol 3-phosphate [outside]
